MNXR166443: diacylglycerol kinase (CTP)

Reaction: CDP + a 1,2-diacyl-sn-glycero-3-phosphate + H(+) = CTP + a 1,2-diacyl-sn-glycerol
Mass and charge balanced.
Compounds:
- CDP (MNXM1102191; chebi:58069), C9H12N3O11P2, charge -3, SMILES NC1=NC(=O)N([C@@H]2O[C@H](COP(=O)([O-])OP(=O)([O-])[O-])[C@@H](O)[C@H]2O)C=C1
- a 1,2-diacyl-sn-glycero-3-phosphate (MNXM1364417; chebi:58608), C5H5O8P*2, charge -2, SMILES [*]C(=O)OC[C@H](COP(=O)([O-])[O-])OC([*])=O
- H(+) (MNXM1; mnx:PROTON), H, charge 1, SMILES [H+]
- CTP (MNXM1103718; chebi:37563), C9H12N3O14P3, charge -4, SMILES NC1=NC(=O)N([C@@H]2O[C@H](COP(=O)([O-])OP(=O)([O-])OP(=O)([O-])[O-])[C@@H](O)[C@H]2O)C=C1
- a 1,2-diacyl-sn-glycerol (MNXM1108364; chebi:17815), C5H6O5*2, charge 0, SMILES [*]C(=O)OC[C@H](CO)OC([*])=O
EC numbers: 2.7.1.174 (diacylglycerol kinase (CTP))

The same reaction in each source database:
- Rhea 25948: a 1,2-diacyl-sn-glycerol + CTP = a 1,2-diacyl-sn-glycero-3-phosphate + CDP + H(+)
